GDNF expression in Sertoli cells
Regulation of GDNF expression in Sertoli cells. Parag A. Parekh, et al. Reproduction. :REP-18-0239.R2. PMC6602878, F3

Ligands of the JAGGED (JAG) and DELTA-like families interact with NOTCH1–4 receptors on an adjacent cell. In the seminiferous epithelium, JAG1 at the surface of spermatogonia interacts with NOTCH1 at the surface of Sertoli cells. This releases the NOTCH intracellular domain (NICD), which translocates to the Sertoli cell nucleus. NICD forms a complex with RBPJ at the promoter of target genes. Binding of NICD releases co-repressors and allows the binding of co-activators. This leads to the transcriptional activation of the canonical NOTCH targets Hes1 and Hey1, which are known bHLH transcriptional repressors.

Possible Homo sapiens genes, matched automatically to the figure's text: JAG2, JAG1, NOTCH4, NOTCH1, NOTCH3, NOTCH2, RBPJ, HEY
Possible Mus musculus genes, matched automatically to the figure's text: Jag2, Jag1, Notch4, Notch1, Notch3, Notch2, Cor, Rbpj, 106821731
